Pathway: L-methionine biosynthesis via salvage pathway
Organism: Caenorhabditis briggsae

Class: Amino-acid biosynthesis

Sub-pathway: S-methyl-5-thio-alpha-D-ribose 1-phosphate from S-methyl-5'-thioadenosine (phosphorylase route)
Step 1 of 1: S-methyl-5'-thioadenosine phosphorylase, gene CBG12968, UniProt A8XGS6, EC 2.4.2.28
  S-methyl-5'-thioadenosine + phosphate => 5-(methylsulfanyl)-alpha-D-ribose 1-phosphate + adenine [RHEA:11852]
  Location: Cytoplasm. Nucleus
  Evidence for the pathway: by sequence model

Sub-pathway: L-methionine from S-methyl-5-thio-alpha-D-ribose 1-phosphate
Step 1 of 6: Methylthioribose-1-phosphate isomerase, gene CBG11572, UniProt A8XDI8, EC 5.3.1.23
  5-(methylsulfanyl)-alpha-D-ribose 1-phosphate = 5-(methylsulfanyl)-D-ribulose 1-phosphate [RHEA:19989]
  Location: Cytoplasm. Nucleus
  Evidence for the pathway: by sequence model
Step 3 of 6: Enolase-phosphatase E1, gene CBG23332, UniProt A8Y461, EC 3.1.3.77
  5-methylsulfanyl-2,3-dioxopentyl phosphate + H2O = 1,2-dihydroxy-5-(methylsulfanyl)pent-1-en-3-one + phosphate [RHEA:21700]
  Cofactors: Mg(2+)
  Location: Cytoplasm. Nucleus
  Function: Bifunctional enzyme that catalyzes the enolization of 2,3-diketo-5-methylthiopentyl-1-phosphate (DK-MTP-1-P) into the intermediate 2-hydroxy-3-keto-5-methylthiopentenyl-1-phosphate (HK-MTPenyl-1-P), which is then dephosphorylated to form the acireductone 1,2-dihydroxy-3-keto-5-methylthiopentene (DHK-MTPene).
  Evidence for the pathway: by sequence model
Step 4 of 6: Enolase-phosphatase E1, gene CBG23332, UniProt A8Y461, EC 3.1.3.77
  5-methylsulfanyl-2,3-dioxopentyl phosphate + H2O = 1,2-dihydroxy-5-(methylsulfanyl)pent-1-en-3-one + phosphate [RHEA:21700]
  Cofactors: Mg(2+)
  Location: Cytoplasm. Nucleus
  Evidence for the pathway: by sequence model
Step 5 of 6: Acireductone dioxygenase 1, gene CBG00142, UniProt A8WMD5, EC 1.13.11.54, 1.13.11.53
  1,2-dihydroxy-5-(methylsulfanyl)pent-1-en-3-one + O2 = 4-methylsulfanyl-2-oxobutanoate + formate + 2 H(+) [RHEA:24504]
  1,2-dihydroxy-5-(methylsulfanyl)pent-1-en-3-one + O2 = 3-(methylsulfanyl)propanoate + CO + formate + 2 H(+) [RHEA:14161]
  Cofactors: Fe(2+), Ni(2+)
  Location: Cytoplasm. Nucleus
  Evidence for the pathway: by sequence model
Step 5 of 6: Acireductone dioxygenase 3, gene CBG13458, UniProt A8XHQ1, EC 1.13.11.54, 1.13.11.53
  1,2-dihydroxy-5-(methylsulfanyl)pent-1-en-3-one + O2 = 4-methylsulfanyl-2-oxobutanoate + formate + 2 H(+) [RHEA:24504]
  1,2-dihydroxy-5-(methylsulfanyl)pent-1-en-3-one + O2 = 3-(methylsulfanyl)propanoate + CO + formate + 2 H(+) [RHEA:14161]
  Cofactors: Fe(2+), Ni(2+)
  Location: Cytoplasm. Nucleus
  Function: Catalyzes 2 different reactions between oxygen and the acireductone 1,2-dihydroxy-3-keto-5-methylthiopentene (DHK-MTPene) depending upon the metal bound in the active site. Fe-containing acireductone dioxygenase (Fe-ARD) produces formate and 2-keto-4-methylthiobutyrate (KMTB), the alpha-ketoacid precursor of methionine in the methionine recycle pathway. Ni-containing acireductone dioxygenase (Ni-ARD) produces methylthiopropionate, carbon monoxide and formate, and does not lie on the methionine recycle pathway.
  Evidence for the pathway: by sequence model
